isopentenyl-diphosphate delta-isomerase (type 1) (EC 5.3.3.2): catalytic mechanism

This entry represents type 1 of two non-homologous families of the enzyme isopentenyl-diphosphate delta-isomerase (IPP isomerase; EC:5.3.3.2). IPP isomerase is a member of the Nudix hydrolase superfamily, and is a key enzyme in the isoprenoid biosynthetic pathway. It catalyses the interconversion of isopentenyl diphosphate (IPP) and dimethylallyl diphosphate. Dimethylallyl phosphate is the initial substrate for the biosynthesis of carotenoids and other long chain isoprenoids.
Reference protein: Isopentenyl-diphosphate Delta-isomerase, idi (Q46822) of Escherichia coli (strain K12)
Reaction: isopentenyl diphosphate(3-) (CHEBI:128769) => prenyl diphosphate(3-) (CHEBI:57623)

Mechanism proposal 1 (rating 3 of 3): The double bond of the isopentenyl diphosphate substrate deprotonates Tyr104. The double bond of the isopentenyl diphosphate substrate deprotonates Tyr104. Tyr104 deprotonates water, which in turn deprotonates Cys67 in an inferred return step. The residues that donate and abstract protons in this reaction are likely to exist as an equilibrium mixture of protonated and deprotonated forms thus they would be capable of reversing roles for isomerisation of the product of this reaction.
Step 1. The origin of the protonating H has not been conclusively stabilised. Glu116 is probably un-protonated given its location in the inner coordination sphere of the metal, there are also no order molecules observed that could serve as proton donors during this step. Thus it seems likely that the phenolic hydroxyl group in Tyr104 might be the source of the proton transferred to the double bond via Glu116 [PMID:12540835].
Step 2. The second step of the double bond protonation in which the double bond abstracts the proton from Glu116.
Step 3. The thiolate of Cys67 deprotonates the carbon adjacent to the newly formed carbocation, reforming the double bond in the dimethylallyl diphosphate product.
Step 4. Tyr104 deprotonates water, which in turn deprotonates Cys67 in an inferred return step.
Chemical components: intermediate terminated, inferred reaction step, overall product formed, native state of enzyme regenerated, proton relay, overall reactant used, intermediate formation, proton transfer
References: Crystal structure of isopentenyl diphosphate:dimethylallyl diphosphate isomerase (PMID:11285217); Catalytic Mechanism of Escherichia coli Isopentenyl Diphosphate Isomerase Involves Cys-67, Glu-116, and Tyr-104 as Suggested by Crystal Structures of Complexes with Transition State Analogues and Irreversible Inhibitors (PMID:12540835); Structure and Mechanism of Action of Isopentenylpyrophosphate-Dimethylallylpyrophosphate Isomerase (PMID:12630859); Isopentenyl diphosphate isomerase: A checkpoint to isoprenoid biosynthesis. (PMID:22503704)

Catalytic residues:
- His32 (His32 in PDB 1nfs chain A, CATH 3.90.79.10): metal ligand
- Trp161 (Trp161 in PDB 1nfs chain A, CATH 3.90.79.10): electrostatic stabiliser, polar/non-polar interaction
- Cys67 (Cys67 in PDB 1nfs chain A, CATH 3.90.79.10): hydrogen bond acceptor, hydrogen bond donor, proton acceptor, proton donor
- Tyr104 (Tyr104 in PDB 1nfs chain A, CATH 3.90.79.10): hydrogen bond acceptor, hydrogen bond donor, proton donor
- Glu116 (Glu116 in PDB 1nfs chain A, CATH 3.90.79.10): electrostatic stabiliser, hydrogen bond acceptor, metal ligand, proton acceptor, proton donor
- His25 (His25 in PDB 1nfs chain A, CATH 3.90.79.10): metal ligand
- His69 (His69 in PDB 1nfs chain A, CATH 3.90.79.10): metal ligand
- Glu114 (Glu114 in PDB 1nfs chain A, CATH 3.90.79.10): metal ligand
- Glu87 (Glu87 in PDB 1nfs chain A, CATH 3.90.79.10): metal ligand
